Complex: H2AX complex, without IR exposure
Species: Homo sapiens
Database: CORUM
Description: In non-irradiated control cells, calmodulin (CaM) and the transcription elongation factor facilitates chromatin transcription (FACT) were associated with H2AX. Thirty minutes after exposing cells to IR CaM-FACT complexes dissociate, and two DNA repair proteins, poly(ADP-ribose) polymerase-1 (PARP1) and DEAH box polypeptide 30 (DHX30) isoform 1, interact with H2AX. This shows, that the H2AX complex undergoes dynamic changes upon induction of DNA damage and during DNA repair. (PMID:16522924)
Functions: cell cycle checkpoint signaling; nucleus; DNA topological change; DNA-templated transcription elongation; chromosome organization
Cell line: HEK293T cells
Purification: affinity chromatography technology; mass spectrometry studies of complexes
Reference: PMID 16522924

Subunits (13):
- CALM1 (calmodulin 1): Calmodulin-1
- CALR (calreticulin): Calreticulin
- EIF3L (eukaryotic translation initiation factor 3 subunit L): Eukaryotic translation initiation factor 3 subunit L
- H2AX (H2A.X variant histone): Histone H2AX
- H2BC26 (H2B clustered histone 26): Histone H2B type 3-B
- H4C1 (H4 clustered histone 1): Histone H4
- HNRNPR (heterogeneous nuclear ribonucleoprotein R): Heterogeneous nuclear ribonucleoprotein R
- HSPA5 (heat shock protein family A (Hsp70) member 5): Endoplasmic reticulum chaperone BiP
- NPM1 (nucleophosmin 1): Nucleophosmin
- PABPC1 (poly(A) binding protein cytoplasmic 1): Polyadenylate-binding protein 1
- SSB (small RNA binding exonuclease protection factor La): Lupus La protein
- SSRP1 (structure specific recognition protein 1): FACT complex subunit SSRP1
- SUPT16H (SPT16 homolog, facilitates chromatin remodeling subunit): FACT complex subunit SPT16
